Pathway figure: Aspergillus fumigatus and aspergillosis: From basics to clinics
Paper: Aspergillus fumigatus and aspergillosis: From basics to clinics. A. Arastehfar, et al. Stud Mycol. 2021 Sep;100:100115. PMC8131930, F2
Possible Homo sapiens genes, matched automatically to the figure's text: HMGB1, HMGB1P5, HMGB2, FDFT1, KCNH2, CUZD1, MSMO1, KCNH6, ERG, SC5D, KCNH7

Caption: The ergosterol pathway involves multiple enzymes and is tightly regulated by the key rate-limiting enzyme Hmg1 producing mevalonate. Lanosterol produced by ERG6 is the substrate catalysed by CYP51A and CYP51B, while azoles competitively occupy the catalytic site and hence reduce the ergosterol synthesis. Adopted from , with permission.
